Reaction: UDP (MNXM1102128) + 1,3-beta-Glucan (MNXM90673) = UDP-alpha-D-glucose (MNXM1364019) + 1,3-beta-D-Glucan(n-1) (MNXM9539)
Not balanced or not checked.
Compounds:
- UDP (MNXM1102128; chebi:58223), C9H11N2O12P2, charge -3, SMILES O=C1C=CN([C@@H]2O[C@H](COP(=O)([O-])OP(=O)([O-])[O-])[C@@H](O)[C@H]2O)C(=O)N1
- 1,3-beta-Glucan (MNXM90673; seedM:cpd11791)
- UDP-alpha-D-glucose (MNXM1364019; chebi:58885), C15H22N2O17P2, charge -2, SMILES O=C1C=CN([C@@H]2O[C@H](COP(=O)([O-])OP(=O)([O-])O[C@H]3O[C@H](CO)[C@@H](O)[C@H](O)[C@H]3O)[C@@H](O)[C@H]2O)C(=O)N1
- 1,3-beta-D-Glucan(n-1) (MNXM9539; seedM:cpd15303)

The same reaction in each source database:
- ModelSEED: UDP-glucose + 1,3-beta-D-Glucan(n-1) = UDP + 1,3-beta-Glucan

Names: 1,3-beta-D-glucan-UDP glucosyltransferase; FKS1

Source identifiers: ModelSEED rxn12948
MetaNetX MNXR144824
